Regulon: SahR regulon
Organism: Marinobacter sp. ELB17
Source: RegPrecise 3
Regulator type: Transcription factor
Regulation mode: repressor
Size: 4 genes in 2 operons
Method: comparative genomics reconstruction; positions are relative to the first gene's start codon
Biological process: Methionine metabolism
Effector: S-adenosylhomocysteine
Regulator family: ArsR
Regulator locus tag: MELB17_04857
Regulog: SahR - Oceanospirillales/Alteromonadales

Regulated operons:
- sahR. Site: ATATCAAAAAACTTTGATAT at -62 (score 6.6). Genes: sahR (MELB17_04857): Transcriptional regulator of methionine metabolism, ArsR family.
- metK-ahcY-metF. Site: ATATCAAAAAAGTTTGATAT at -126 (score 6.6). Genes: metK (MELB17_04852): S-adenosylmethionine synthetase (EC 2.5.1.6); ahcY (MELB17_04847): Adenosylhomocysteinase (EC 3.3.1.1); metF (MELB17_04842): 5,10-methylenetetrahydrofolate reductase (EC 1.5.1.20).
